Reaction: H2O + 4-Methylumbelliferyl-alpha-L-arabinopyranoside <-> alpha-L-Arabinose + 4-Methylumbelliferone (SABIO-RK)

Homo sapiens: beta-glucosidase (EC 3.2.1.21), GBA3 (Q9H227). Source: Purification and characterization of a cytosolic broad specificity beta-glucosidase from human liver (PMID 6796580).
  - 4-Methylumbelliferyl-alpha-L-arabinopyranoside + H2O => alpha-L-Arabinose + 4-Methylumbelliferone; tissue liver; rate law Michaelis-Menten; pH 5.5, 37 °C; concentration(4-Methylumbelliferyl-alpha-L-arabinopyranoside) 0 to 0.003 M, Vmax 0.0001203 mol s^-1 g^-1, Km(4-Methylumbelliferyl-alpha-L-arabinopyranoside) 0.0001 M